SEED subsystem: CO Dehydrogenase

Distribution, diversity and ecology of
aerobic CO-oxidizing bacteria
Gary M. King and Carolyn F. Weber :
Box 1 | Essence of CO oxidation
Despite its toxicity for multicellular organisms, some bacteria use carbon monoxide (CO) as a carbon and energy source. CO metabolism begins with a reaction that can be considered a thermodynamically favourable disproportionation, resulting in CO
2 and a pair of reducing equivalents (or molecular hydrogen) as products:
CO + H 2O →CO2 + 2H+ + 2e–
There are several fates for the reducing equivalents, depending on the specific CO oxidizer, and these distinguish the main modes of metabolism. In obligate anaerobes, reducing equivalents can be coupled to sulphate reduction to form sulphide (sulphidogenesis), or to CO
2 reduction to form acetate (acetogenesis) or methane (methanogenesis). In addition,
some obligately anaerobic CO oxidizers produce molecular hydrogen as a terminal product.
Aerobic CO oxidizers couple reducing equivalents from CO to oxygen reduction; some can also reduce nitrate to nitrite (dissimilatory nitrate reduction) or nitrate to dinitrogen (denitrification). CO oxidation by these bacteria depends on a molybdenum-containing enzyme, the aerobic CO dehydrogenase (CODH). Three distinct protein subunits (large, medium and small) comprise CODH, which also contains a specific cofactor, molybdenum cytosine dinucleotide (MCD), which orientates a catalytically essential molybdenum atom at the enzyme active site. Two forms
of aerobic CODH have been identified so far. Form I (also called OMP) has been specifically characterized for its ability to oxidize CO. Form II (also called BMS), which is phylogenetically close to, but distinct from, form I, is a putative CODH, the true function of which remains uncertain. In contrast to form II CODH, the active site of form I CODH
contains a unique catalytically essential loop of four amino acids, cysteine, serine, phenylalanine and arginine, and a copper atom linked to the active site cysteine–sulphur and to the molybdenum atom. Reducing equivalents generated by CODH are linked to energy conservation through electron transport proteins (cytochromes), some of which are CO insensitive.
Obligately anaerobic CO oxidizers have a CODH that differs distinctly from the enzyme used by aerobes, in part because it contains nickel instead of molybdenum as a metal cofactor, and because it can be coupled to acetate metabolism58–62.
In some aerobic CO oxidizers, energy conserved from CO metabolism can be used to fix CO
2 for biomass. This process typically involves the Calvin-Benson-Bassham (CBB) cycle, which is based on the enzyme ribulose-1,5- bisphosphate carboxylase/oxygenase. Other aerobic CO oxidizers seem unable to fix CO 2 by the CBB cycle or other mechanisms. In these organisms, CO can provide a supplemental energy source without contributing directly to biomass.

The first cox genes that were sequenced have been referred to
as form I, or OMP (from Oligotropha, Mycobacterium and Pseudomonas) type genes, whereas the latter have been designated form II, or BMS (from Bradyrhizobium, Mesorhizobium and Sinorhizobium), putative cox57. Form II genes encode molybdenum hydroxylases that are phylogenetically closer to form I genes than to other molybdenum hydroxylases57 (FIG. 2). Similar to form I genes, form II coxM (medium subunit) and coxS (small subunit), encode flavoproteins and iron–sulphur pro- teins,respectively. Form II coxL (large subunit) genes are approximately 40–50% similar to form I coxL, and the two forms share several diagnostic amino-acid motifs, including, among others, GGFGXK, QGQHXTX, GSRST and CGTRIN83. However, the active-site con- figurations for form I and form II differ distinctly. An AYXCSFR motif characterizes the form I CODH active site, whereas AYRGAGR characterizes form II (REF. 57). Although the form I active-site configuration seems to be unique to CODH, the form II active site occurs in numerous molybdenum hydroxylases with diverse specificity.

Notes copied from CBSS-314269.3.peg.1840:
In this SS: proteins that have all the motifs were annotated as:
Carbon monoxide dehydrogenase form I, large chain( EC:1.2.99.2 ) (N8)
proteins with at least one first motif and corresponded gene cluster as:Carbon-monoxide dehydrogenase form II, large subunit (EC 1.2.99.2)
Less clear cases with at least one motif (or without motifs-in archaea)left as:Carbon monoxide dehydrogenase large chain (EC 1.2.99.2)